Reaction: NAD+ + 6-Phospho-D-gluconate <-> NADH + H+ + 6-Phospho-2-dehydro-D-gluconate (SABIO-RK)

Burkholderia multivorans: phosphogluconate 2-dehydrogenase (EC 1.1.1.43). Source: Multiple forms of Pseudomonas multivorans glucose-6-phosphate and 6-phosphogluconate dehydrogenases: differences in size, pyridine nucleotide specificity, and susceptibility to inhibition by adenosine 5'-triphosphate (PMID 4402279).
  6-Phospho-D-gluconate + NAD+ => NADH + H+ + 6-Phospho-2-dehydro-D-gluconate; rate law Michaelis-Menten; pH 8.5, 24 °C; concentration(NAD+) 0.0005 M, Km(NAD+) 0.0007 M, concentration(6-Phospho-D-gluconate) 0.01 M, concentration(unknown compound) 8.334e-06 to 3.333e-05 katal l^-1
  NAD+ + 6-Phospho-D-gluconate => H+ + NADH + 6-Phospho-2-dehydro-D-gluconate; inhibited by ATP; rate law Michaelis-Menten; pH 8.5, 24 °C; concentration(unknown compound) 8.334e-06 to 3.333e-05 katal l^-1, concentration(ATP) 0.005 M, Km(NAD+) 0.002 M, concentration(NAD+) 0.0005 M, Vmax 2e-05 mol s^-1 g^-1, concentration(6-Phospho-D-gluconate) 0.01 M
  6-Phospho-D-gluconate + NAD+ => NADH + H+ + 6-Phospho-2-dehydro-D-gluconate; rate law Michaelis-Menten; pH 8.5, 24 °C; concentration(NAD+) 0.0005 M, Km(NAD+) 0.0002 M, concentration(6-Phospho-D-gluconate) 0.01 M, Vmax 2e-05 mol s^-1 g^-1, concentration(unknown compound) 8.334e-06 to 3.333e-05 katal l^-1